Automatic matches of the figure's words to Homo sapiens gene names (unchecked): BNIP3, FUNDC1, OPTN, PINK1

Caption: Molecular mechanisms underlying cargo recognition for selective mitophagy. In yeast, the transmembrane autophagy-related protein 32 (Atg32) acts as a mitophagy receptor through an association with Atg8 (a). This association may occur directly through its WXXL-like LC3-interacting region (LIR) motif or via the adaptor protein Atg11. Although there are no structural homologs of these proteins in humans, analogous transmembrane LIR motif proteins serve similar purposes. During erythrocyte differentiation, hypoxia, or metabolic stress, NIP3 like protein X (Nix), Bcl-2/adenovirus E1B 19kD-interacting protein 3 (Bnip3), and FUN14 domain containing protein 1 (FUNDC1) act as mitophagy receptors (b) [reviewed in Feng et al. ()]. Dissipation of the mitochondrial membrane potential, or other insults that interfere with mitochondrial protein import, can trigger the accumulation of PINK1 on the OMM, resulting in recruitment and activation of parkin (c). Parkin mediates the poly-ubiquitination of mitochondrial proteins, including the voltage-dependent anion channel (VDAC). Sequestosome-1-like LIR motif adaptor proteins such as p62 and optineurin (OPTN) serve potentially redundant roles to bind these poly-ubiquitin chains, promoting the sequestration of damaged mitochondria into autophagosomes. An enzyme-dependent translocation of cardiolipin from the inner leaflet of the inner mitochondrial membrane (IMM) to the outer leaflet of the OMM mediates selective mitophagy in response to staurosporine and the parkinsonian toxins rotenone and 6-hydroxydopamine (d). Although drawn as separate pathways, selective mitophagy in mammals mostly likely involves redundant and/or additive effects of more than one pathway (b-d) activated by a given stimulus or injury.
Paper: Beyond Mitophagy: Cytosolic PINK1 as a Messenger of Mitochondrial Health. Erin K. Steer, et al. Antioxid Redox Signal. 2015 Apr 20;22(12):1047-1059. PMC4390087, F5
Pathway figure: Beyond Mitophagy: Cytosolic PINK1 as a Messenger of Mitochondrial Health
